Nitrendipine Action Pathway
Source: PathBank, through Pathway Commons. Organism: Homo sapiens.
Genes (45): ABCC8, ABCC9, ALG10B, ATP1A1, ATP1A2, ATP1A3, ATP1A4, ATP1B1, ATP1B2, ATP1B3, CACNA1C, CACNA1G, CACNA1H, CACNA2D2, CACNB1, DLG1, FXYD2, HCN4, KCNA5, KCND3, KCNE1, KCNE2, KCNH2, KCNIP2, KCNJ11, KCNJ2, KCNJ3, KCNJ4, KCNJ5, KCNJ8, KCNK1, KCNQ1, RYR2, SCN5A, SCNN1A, SCNN1B, SCNN1D, SCNN1G, SLC8A1, SNTA1, SNTB1, SNTB2, TPM1, TPM2, TRPV5
Small molecules (3): calcium(2+); potassium(1+); sodium(1+)
These relations were computed from reaction records, so a cited paper may support only one of the underlying steps.

Relations between its molecules:
Each of ABCC8, ABCC9, KCNA5, KCND3, KCNE1, KCNE2, KCNH2, KCNIP2, KCNJ11, KCNJ2, KCNJ3, KCNJ4, KCNJ5, KCNJ8, KCNK1, KCNQ1 catalyses a step that precedes the step catalysed by ATP1A1, ATP1A2, ATP1A3, ATP1A4, ATP1B1, ATP1B2, ATP1B3, FXYD2 [PMID 2430951, 2477373, 2559024, 2838329, 8798450, 8918259 and 64 more]; HCN4.
Each of ALG10B, SNTA1, SNTB1, SNTB2 catalyses a step that precedes the step catalysed by ATP1A1, ATP1A2, ATP1A3, ATP1A4, ATP1B1, ATP1B2, ATP1B3, FXYD2, HCN4.
Each of ATP1A1, ATP1A2, ATP1A3, ATP1A4, ATP1B1, ATP1B2, ATP1B3, FXYD2 catalyses a step that precedes the step catalysed by ABCC8, ABCC9, KCNA5, KCND3, KCNE1, KCNE2, KCNH2, KCNIP2, KCNJ11, KCNJ2, KCNJ3, KCNJ4, KCNJ5, KCNJ8, KCNK1, KCNQ1 [PMID 2430951, 2477373, 2559024, 2838329, 8798450, 8918259 and 64 more]; ALG10B, SNTA1, SNTB1, SNTB2; DLG1, SCN5A, SCNN1A, SCNN1B, SCNN1D, SCNN1G [PMID 1309946, 1325650, 2430951, 2477373, 2559024, 2838329 and 51 more]; SLC8A1 [PMID 1374913, 2430951, 2477373, 2559024, 2838329, 8021246 and 12 more].
Each of CACNA1C, CACNA2D2, CACNB1, TRPV5 catalyses a step that precedes the step catalysed by RYR2; SLC8A1 [PMID 1309948, 1374913, 2457808, 2844759, 5961668, 6218823 and 54 more].
Each of CACNA1G, CACNA1H catalyses a step that precedes the step catalysed by RYR2, SLC8A1.
Each of DLG1, SCN5A, SCNN1A, SCNN1B, SCNN1D, SCNN1G catalyses a step that precedes the step catalysed by ATP1A1, ATP1A2, ATP1A3, ATP1A4, ATP1B1, ATP1B2, ATP1B3, FXYD2 [PMID 1309946, 1325650, 2430951, 2477373, 2559024, 2838329 and 51 more]; HCN4.
HCN4 catalyses a step that precedes the step catalysed by ABCC8, ALG10B, DLG1, KCNA5, KCND3, KCNE1, KCNE2, KCNH2, KCNIP2, KCNJ2, KCNJ3, KCNJ4, KCNJ5, KCNJ8, KCNK1, KCNQ1, SCN5A, SCNN1A, SCNN1B, SCNN1D, SCNN1G, SLC8A1, SNTA1, SNTB1, SNTB2; ABCC9, KCNJ11 [PMID 9023774, 9230439, 9452476, 9831708, 10025409, 10219239 and 55 more].
SLC8A1 catalyses a step that precedes the step catalysed by ATP1A1, ATP1A2, ATP1A3, ATP1A4, ATP1B1, ATP1B2, ATP1B3, FXYD2 [PMID 1374913, 2430951, 2477373, 2559024, 2838329, 8021246 and 12 more]; CACNA1C, CACNA2D2, CACNB1, TRPV5 [PMID 1309948, 1374913, 2457808, 2844759, 5961668, 6218823 and 54 more]; CACNA1G, CACNA1H, HCN4.
Each of ABCC8, ABCC9, KCNA5, KCND3, KCNE1, KCNE2, KCNH2, KCNIP2, KCNJ11, KCNJ2, KCNJ3, KCNJ4, KCNJ5, KCNJ8, KCNK1, KCNQ1 controls transport of the chemical potassium(1+) [PMID 9023774, 9230439, 9452476, 9831708, 10025409, 10219239 and 51 more].
Each of ALG10B, DLG1 controls transport of the chemical potassium(1+).
Each of ATP1A1, ATP1A2, ATP1A3, ATP1A4, ATP1B1, ATP1B2, ATP1B3 controls transport of the chemical sodium(1+) [PMID 2430951, 2477373, 2559024, 2838329, 8798450, 8918259 and 7 more]; potassium(1+) [PMID 2430951, 2477373, 2559024, 2838329, 8798450, 8833915 and 10 more].
Each of CACNA1C, CACNA2D2 controls transport of the chemical calcium(2+) [PMID 1309948, 2457808, 2844759, 5961668, 6218823, 7641683 and 63 more].
Each of CACNA1G, CACNA1H controls transport of the chemical calcium(2+).
Each of CACNB1, TRPV5 controls transport of the chemical calcium(2+) [PMID 1309948, 2457808, 2844759, 5961668, 6218823, 8107964 and 49 more].
FXYD2 controls transport of the chemical potassium(1+), sodium(1+) [PMID 2430951, 2477373, 2559024, 2838329, 8798450, 8918259 and 7 more].
HCN4 controls transport of the chemical sodium(1+); potassium(1+) [PMID 9023774, 9230439, 9452476, 9831708, 10025409, 10219239 and 51 more].
RYR2 controls transport of the chemical calcium(2+) [PMID 2298749, 2321095, 2536303, 7588753, 8809036, 9395096 and 10 more].
Each of SCN5A, SCNN1A, SCNN1B, SCNN1D, SCNN1G controls transport of the chemical sodium(1+) [PMID 1309946, 1325650, 7720699, 8626462, 8987816, 9037075 and 38 more].
SLC8A1 controls transport of the chemical calcium(2+), sodium(1+) [PMID 1374913, 8021246, 12406570, 20298697, 26421717].
Each of SNTA1, SNTB1, SNTB2 controls transport of the chemical sodium(1+).
Found in complexes with one another: ATP1A1, ATP1A2, ATP1A3, ATP1A4, ATP1B1, ATP1B2, ATP1B3, FXYD2 [PMID 14681455, 18075585, 19542013, 21228272, 25772291, 35803952 and 1 more].
Found in complexes with one another: ABCC8, ABCC9, KCNJ11, KCNJ8 [PMID 9182806, 9382894, 9488482, 9831708, 10194514, 14681455 and 6 more].
Found in complexes with one another: SCN5A, SNTA1, SNTB1, SNTB2 [PMID 14681455, 19899002, 29068540].
Found in complexes with one another: ALG10B, KCNE2, KCNH2 [PMID 10219239, 14681455].
Found in complexes with one another: CACNA1C, CACNA2D2, CACNB1.
Found in complexes with one another: CACNA1G, CACNA1H.
Found in complexes with one another: DLG1, KCNA5.
Found in complexes with one another: KCND3, KCNIP2.
Found in complexes with one another: KCNE1, KCNQ1 [PMID 12623297, 14681455, 20974964, 25037568].
Found in complexes with one another: KCNJ2, KCNJ4.
Found in complexes with one another: KCNJ3, KCNJ5 [PMID 9478984, 9765280, 14681455].
Found in complexes with one another: TPM1, TPM2.